Pathway of stringent response with relA hydrolase mutation
RelA Mutant Enterococcus faecium with Multiantibiotic Tolerance Arising in an Immunocompromised Host. Erin S. Honsa, et al. mBio. 2017 Jan-Feb;8(1):e02124-16. PMC5210501, F6

Pathway of stringent response with relA hydrolase mutation. During stress response, RelA (RSH/SpoT homolog in VRE) and RelQ are responsible for the production of the alarmone (red circles). In the relA mutants, a missense mutation adjacent to an active site in the hydrolysis domain led to increased resting levels of ppGpp. Cells were “primed” to respond faster to stress in a biofilm, which included antibiotic stress in the patient’s case. We propose that the presence of ppGpp downregulated multiple nonessential pathways, as shown by the RNA-seq data, including biofilm components. Therefore, while the relA mutant was fit to survive in an immunocompromised patient, once the immune system was reconstituted, the fitness trade-off of a smaller, less robust biofilm would enhance susceptibility to neutrophil killing.
